A glycan

## Properties
Mass: 370.3
Composition: (Glc)1 (GlcA6Me)1

The glycan described above: (Glc)1 (GlcA6Me)1
KEGG glycan G10369

## Cross-references
CCSD
GlyTouCan: G76090VP
JCGGDB: JCGG-STR015311
